# large subunit ribosomal protein L21e
KEGG ortholog K02889
Symbol: RP-L21e, RPL21

Pathways:
Ribosome (map03010)
Coronavirus disease - COVID-19 (map05171)

Diseases:
Hypotrichosis (H00786)

Functional classification:
KEGG Orthology (KO) > Brite Hierarchies > Protein families: genetic information processing > Ribosome
Ribosome > Ribosomal proteins > Eukaryotes > Large subunit
Ribosome > Ribosomal proteins > Archaea > Large subunit
Ribosomal proteins [br01610.html] > Ribosomal proteins in prokaryotes and eukaryotes

Genes in model organisms:
Homo sapiens (human): RPL21
Mus musculus (house mouse): Gm46142, Gm11703, Gm13653, Gm15682, Gm43247, Rpl21, Gm5445, Gm5528
Drosophila melanogaster (fruit fly): RpL21
Caenorhabditis elegans (nematode): rpl-21
Saccharomyces cerevisiae (budding yeast): RPL21A, RPL21B
Arabidopsis thaliana (thale cress): AT1G09590, AT1G09690, AT1G57660, AT1G57860
Rattus norvegicus (rat): 102550668, Rpl21l3, Rpl21l5, Rpl21-ps25, Rpl21l6, 108350082, Rpl21l2, Rpl21l1, Rpl21l4, 120099964, 120103572, 134480154, 134480185, 134480273, 134480302, 134480579, 134480843, 134481478, 134484045, 134484054, 134484062, 134485591, 134485594, 134485599, 134485939, 134486414, 134486654, Rpl21
Danio rerio (zebrafish): rpl21
Schizosaccharomyces pombe (fission yeast): rpl2101, rpl2102
Oryza sativa japonica (Japanese rice): 4348839, 9266412

Cross-references:
COG: COG2139
GO: 0022625

References:
Achard P et al. A nuclear transcription factor related to plastid ribosome biogenesis is synthesised early during germination and priming. FEBS Lett 518:48-52 (2002) doi:10.1016/S0014-5793(02)02642-X
